iCHOv1: BUTANOATE METABOLISM
Organism: Cricetulus griseus
4 reactions and 7 genes.

reaction | equation | compartment | EC | gene rule | PMID
Acyl-CoA dehydrogenase (butanoyl-CoA), mitochondrial | Butanoyl-CoA + Flavin adenine dinucleotide oxidized => Crotonoyl-CoA + Flavin adenine dinucleotide reduced | mitochondria | 1.3.99.3, 1.3.8.1, 1.3.99.-, 1.3.3.6, 1.3.8.7 | Acads or Acadm or Acadsb | -
3-hydroxybutyryl-CoA dehydratase, mitochondrial | Crotonoyl-CoA + H2O <=> (R)-3-Hydroxybutyryl-CoA | mitochondria | 4.2.1.55 | Echdc2 | -
3-Hydroxybutanoate:NAD+ oxidoreductase, mitochondria | (R)-3-Hydroxybutanoate + Nicotinamide adenine dinucleotide <=> Acetoacetate + H+ + Nicotinamide adenine dinucleotide - reduced | mitochondria | 1.1.1.30 | Bdh1 or Bdh2 | -
2-Hydroxyglutarate:(acceptor) 2-oxidoreductase | 2-Hydroxyglutarate + Flavin adenine dinucleotide oxidized => 2-Oxoglutarate + Flavin adenine dinucleotide reduced | mitochondria | 1.1.99.2 | L2hgdh | -

Genes: Echdc2, Acads, Acadm, Acadsb, Bdh1, Bdh2, L2hgdh